EC 2.3.1.64: agmatine N(4)-coumaroyltransferase

Other names: agmatine coumaroyltransferase; p-coumaroyl-CoA-agmatine N-p-coumaroyltransferase
Class: Transferases (EC 2.-.-.-) > Acyltransferases (EC 2.3.-.-) > Transferring groups other than amino-acyl groups (EC 2.3.1.-)
Reaction catalysed:
- 4-coumaroyl-CoA + agmatine = N-(4-guanidinobutyl)-4-hydroxycinnamamide + CoA + H(+)
Rhea reactions: 4-coumaroyl-CoA + agmatine = N-(4-guanidinobutyl)-4-hydroxycinnamamide + CoA + H(+) (RHEA:13405)

Swiss-Prot proteins (3 in 2 organisms):
- Arabidopsis thaliana (Mouse-ear cress): ACT (Q9FNP9)
- Hordeum vulgare (Barley): ACT-1 (A9ZPJ6), ACT-2 (A9ZPJ7)
